Automatic matches of the figure's words to Homo sapiens gene names (unchecked): DLL4, FGF2, WNT7A, FLI1, GATA2, NRARP, SMAD1, SMAD2, LEF1, VEGFA, NRP1, SMAD6, SNAI1, TWIST1, STAT3, ETS1, SNAI2, ZEB1, ZEB2
Automatic matches of the figure's words to Mus musculus gene names (unchecked): Dll4, Fgf2, Wnt7a, Fli1, Gata2, Nrarp, Smad1, Smad2, Lef1, Vegfa, Nrp1, Smad6, Snai1, Twist1, Stat3, Ets1, Snai2, Zeb1, Zeb2

Caption: The topology of our model of the network of molecules involved in the regulation of endothelial-to-mesenchymal transition (EndMT) represented as a signed directed graph: Black arrows represent positive regulations, green arrows represent positive autocrine regulations, and red blunt arrows represent inhibitions. The VEGF signaling pathway and the main transcription factors involved in endothelial cell (EC) identity are shown in green, HIF1α is shown in orange, the NOTCH signaling pathway is shown in light red, FGF2 is shown in turquoise, the TGF signaling pathway is shown in pale magenta-pink, the WNT signaling pathway is shown in lavender, the PDGF signaling pathway is shown in light cyan-blue, and the main transcription factors involved in EndMT are shown in yellow.
Paper: A Computational Model of the Endothelial to Mesenchymal Transition. Nathan Weinstein, et al. Front Genet. 2020;11:40. PMC7080988, F2
Pathway figure: Computational Model of the Endothelial to Mesenchymal Transition
